Relations of Homo sapiens MAP1LC3A in Comparative Toxicogenomics Database, through Pathway Commons
Pathway Commons computed the links between genes from records about chemicals. Many just mean that two genes share a chemical or a treatment in the cited papers.

MAP1LC3A has its expression controlled by ATG5 [PMID 22982048]; ATP6V0A1 [PMID 22982048]; CAT [PMID 18818525]; MTOR [PMID 21742779]; RPTOR [PMID 21742779]; TNF [PMID 33609687].
MAP1LC3A has its state changed by PPP3CB [PMID 29650965]; PPP3R1 [PMID 29650965]; TFEB [PMID 29650965].
MAP1LC3A is affected by 2-deoxy-D-glucose [PMID 26079942]; 3-methyladenine [PMID 21742779, 28408883]; 5-aza-2'-deoxycytidine [PMID 23300844]; 5-chloro-7-iodoquinolin-8-ol [PMID 36396104]; Alisol B [PMID 20197400]; Arsenic Trioxide [PMID 20200477]; CGP 52608 [PMID 28238834]; Delta(9)-tetrahydrocannabinol [PMID 24910342]; Doramectin [PMID 35137919]; Lactic Acid [PMID 30851411]; N(alpha)-methyl-L-tryptophan [PMID 31054353]; Resveratrol [PMID 26969377]; U0126 [PMID 25592318]; acadesine [PMID 36044967]; aflatoxin B1 [PMID 34396909]; amitrole [PMID 18818525]; ammonium chloride [PMID 21742779]; apilimod [PMID 27438886, 28104689]; aristolochic acid A [PMID 33212167]; arsenite(3-) [PMID 31781319]; bafilomycin A1 [PMID 30871063]; benzo[a]pyrene [PMID 27901495, 34332006]; bis(2-chloroethyl) sulfide [PMID 25102026]; butanal [PMID 26079696]; cadmium sulfide [PMID 27866839].
MAP1LC3A is affected by capsaicin [PMID 36044967]; chloroquine [PMID 30280407, 30871063, 35302183]; cisplatin [PMID 23300844, 27392435, 30871063]; copper(II) sulfate [PMID 19549813]; cordycepin [PMID 28987792]; cypermethrin [PMID 27704156, 35876585]; dactolisib [PMID 23651616]; desferrioxamine B [PMID 21742779]; dihydrocapsaicin [PMID 18818525]; dorsomorphin [PMID 29247643, 36044967]; doxorubicin [PMID 26969377]; hydrogen peroxide [PMID 21742779]; hydroquinone [PMID 35302183]; ivermectin [PMID 32959892]; lead(0) [PMID 28903495]; nickel atom [PMID 24768652, 25583101]; ozone [PMID 35430440]; paracetamol [PMID 29067470, 33387578, 37179516]; paraquat [PMID 22982048]; perfluorooctanoic acid [PMID 26879310]; picoxystrobin [PMID 33512557]; platycodin D [PMID 25592318]; ponatinib [PMID 29341879]; resorcinol [PMID 24910342]; sunitinib [PMID 31533062].
MAP1LC3A is affected by temozolomide [PMID 31758290]; thymoquinone [PMID 31298468]; trovafloxacin [PMID 33609687]; valproic acid [PMID 17963808, 25979313, 29154799]; vemurafenib [PMID 35648318]; zerumbone [PMID 36122806].
MAP1LC3A is in a complex with RORA.